Pathway figure: Impact of the hAPP695SW Transgene and Associated AmyloidB Accumulation on Murine Hippocampal Biochemical Pathways
Paper: The Impact of the hAPP695SW Transgene and Associated Amyloid-β Accumulation on Murine Hippocampal Biochemical Pathways. Mona Khorani, et al. J Alzheimers Dis. ;85(4):1601-1619. PMC9584213, F6

Caption: Metabolites are linked to fatty acid oxidation and mitochondrial/peroxisomal function. A) The figure represents the pathway in which Fatty acid oxidation, mitochondrial function, and urea cycle are involved (, the direction of change comparing Tg2576 versus WT mice). Double arrows indicate the involvement of other intermediates in the pathway. B) The hAPP695SW transgene is linked to increased FA oxidation, as indicated by consistently less medium-chain and long-chain fatty acyl carnitines (obtained from the mass spectrum) in Tg2576 mice.
